Positive regulation of canonical mTORC1 signaling via acetylation of RPTOR by EP300 (Human)
GO-CAM causal activity model. Organism: Homo sapiens.
Gene products: AMBRA1, ATG14, BECN1, EP300, MTOR, RPTOR, ULK1

Activities in causal order:
1. protein-lysine-acetyltransferase activity, enabled by EP300 [direct assay: PMID 32561715]
   input: RPTOR [PMID 32561715]
   part of: negative regulation of autophagy (part of positive regulation of TORC1 signaling (part of cellular response to nutrient levels)) [PMID 32561715]
   directly positively regulates (+) step 2 (RPTOR enzyme-substrate adaptor activity) [direct assay: PMID 32561715]

2. enzyme-substrate adaptor activity, enabled by RPTOR [direct assay: PMID 12150926]
   input: ULK1 [PMID 32561715]
   occurs in: lysosomal membrane [PMID 31601764]
   part of: TORC1 signaling (part of negative regulation of autophagy (part of cellular response to nutrient levels)) [PMID 12150926]
   directly positively regulates (+) step 3 (MTOR protein serine/threonine kinase activity) [direct assay: PMID 12150926]

3. protein serine/threonine kinase activity, enabled by MTOR [direct assay: PMID 12087098, PMID 29750193]
   input: ULK1 [PMID 32561715]
   occurs in: lysosomal membrane [PMID 30956113]
   part of: TORC1 signaling (part of negative regulation of autophagy (part of cellular response to nutrient levels)) [PMID 12087098]
   directly negatively regulates (-) step 4 (ULK1 protein serine/threonine kinase activity) [direct assay: PMID 12087098, PMID 29750193]

4. protein serine/threonine kinase activity, enabled by ULK1 [direct assay: PMID 25891078]
   input: ATG14 [PMID 27046250]; AMBRA1 [PMID 20921139]; BECN1 [PMID 23685627]
   occurs in: omegasome membrane [PMID 22885598]
   part of: autophagosome assembly [PMID 28890335]